Curated lipid reactions of one Mus musculus enzyme (SwissLipids):

- H2O + NAD+ + octanal => 2 H+ + NADH + octanoate [RHEA:44101]

The entry described above is Aldh3a1 (Aldehyde dehydrogenase 3A1, P47739), Mus musculus.